Organism: Mus musculus

Receptors in cell-cell communication lists:
1. Erbb4 (Receptor tyrosine-protein kinase erbB-4): listed by Baccin 2020, NicheNet v1; predicted; GrowthFactor; secreted ligand; curators' verdict: not expressed; PMID 12297288
2. Fgfr2 (Fibroblast growth factor receptor 2): listed by Baccin 2020, NicheNet v1; predicted; GrowthFactor; secreted ligand; curators' verdict: correct; PMID 23142580
3. Lrp1 (Prolow-density lipoprotein receptor-related protein 1): listed by Baccin 2020, NicheNet v1; predicted; GrowthFactor; secreted ligand; curators' verdict: correct; PMID 14585398
4. Lrp6 (Low-density lipoprotein receptor-related protein 6): listed by Baccin 2020, NicheNet v1; GrowthFactor; secreted ligand; curators' verdict: correct; PMID 15105373
5. Egfr (Epidermal growth factor receptor): listed by NicheNet v1; predicted
6. Fgfr3 (Fibroblast growth factor receptor 3): listed by NicheNet v1; predicted
7. Igf2r (Cation-independent mannose-6-phosphate receptor): listed by Baccin 2020; GrowthFactor; secreted ligand; curators' verdict: correct; PMID 22511630
8. Itga2b+Itgb3: listed by Baccin 2020; GrowthFactor; ecm ligand; curators' verdict: correct; PMID 16988024
9. Itga5 (Integrin alpha-5): listed by NicheNet v1; predicted
10. Itga5+Itgb1: listed by Baccin 2020; GrowthFactor; ecm ligand; curators' verdict: correct; PMID 20406330
11. Itgam (Integrin alpha-M): listed by NicheNet v1
12. Itgam+Itgb2: listed by Baccin 2020; GrowthFactor; ecm ligand; curators' verdict: correct; PMID 12036876
13. Itgav+Itgb3: listed by Baccin 2020; GrowthFactor; ecm ligand; curators' verdict: correct; PMID 16988024
14. Itgb2 (Integrin beta-2): listed by NicheNet v1
15. Ntrk1 (High affinity nerve growth factor receptor): listed by Baccin 2020; GrowthFactor; secreted ligand; curators' verdict: not expressed

Ligand: Ctgf